Dimethylallyl diphosphate biosynthesis in Bacillus cytotoxicus (strain DSM 22905 / CIP 110041 / 391-98 / NVH 391-98)

Class: Isoprenoid biosynthesis

Sub-pathway: dimethylallyl diphosphate from (2E)-4-hydroxy-3-methylbutenyl diphosphate
Step 1 of 1: 4-hydroxy-3-methylbut-2-enyl diphosphate reductase, gene ispH (Bcer98_3015), UniProt A7GSY4, EC 1.17.7.4
  isopentenyl diphosphate + 2 oxidized [2Fe-2S]-[ferredoxin] + H2O = (2E)-4-hydroxy-3-methylbut-2-enyl diphosphate + 2 reduced [2Fe-2S]-[ferredoxin] + 2 H(+) [RHEA:24488]
  dimethylallyl diphosphate + 2 oxidized [2Fe-2S]-[ferredoxin] + H2O = (2E)-4-hydroxy-3-methylbut-2-enyl diphosphate + 2 reduced [2Fe-2S]-[ferredoxin] + 2 H(+) [RHEA:24825]
  Cofactors: [4Fe-4S] cluster
  Evidence for the pathway: by sequence model
